Stress-suppressed genes involved in antigen presentation and synapse formation
Transcriptome characterization of immune suppression from battlefield-like stress. S Muhie, et al. Genes Immun. 2013 Jan;14(1):19-34. PMC3564018, Figure 10

Stress-suppressed genes involved in antigen presentation and synapse formation. (a) Antigen presentation pathways: this KEEG pathway taken via IPA was colored for the 288 stress-regulated genes that passed Welch's t-test, FDR correction (q⩽0.001) and changed by ⩾1.5-fold (between pre- and post-RASP groups). (b) Expression of genes important for immunological synapse formation: suppression of transcripts important in antigen preparation, presentation, chemotaxis, intercellular binding, antigen reception and downstream signaling (green nodes) may impair formation of productive immunological synapse, which may explain the poor response of post-RASP leukocytes to SEB exposure; although SEB is presented without intracellular presentation, antigen presenting and receptor molecules of the synapse were suppressed.

Candidate Homo sapiens genes, from OCR of the figure and alias matching: CD4, TAP2, IFNG, PDIA3, CALR, CIITA, TNF, IL2, TLR4, CD14, CCR5, CD247, CCR7, CD58, CD2, ITGB2, ITGAL, ICAM1, TH
